# Immunoglobulin-like family of IL-1 receptors
Organism: Homo sapiens
Source: scConnect, family

Members (6):
1. IL18R1, IL1R1, IL1R2, IL1RL1, IL1RL2, SIGIRR